MNXR166034: aspartate--tRNA ligase

Reaction: tRNA(Asp) (MNXM1091270) + L-aspartate (MNXM1364497) + ATP (MNXM3) = diphosphate (MNXM11) + AMP (MNXM728294) + L-Aspartyl-tRNA(Asp) (MNXM730163)
Not balanced or not checked.
Compounds:
- tRNA(Asp) (MNXM1091270; rheaG:9660)
- L-aspartate (MNXM1364497; chebi:29991), C4H6NO4, charge -1, SMILES [NH3+][C@@H](CC(=O)[O-])C(=O)[O-]
- ATP (MNXM3; chebi:30616), C10H12N5O13P3, charge -4, SMILES NC1=NC=NC2=C1N=CN2[C@@H]1O[C@H](COP(=O)([O-])OP(=O)([O-])OP(=O)([O-])[O-])[C@@H](O)[C@H]1O
- diphosphate (MNXM11; chebi:33019), HO7P2, charge -3, SMILES [H]OP(=O)([O-])OP(=O)([O-])[O-]
- AMP (MNXM728294; chebi:456215), C10H12N5O7P, charge -2, SMILES NC1=NC=NC2=C1N=CN2[C@@H]1O[C@H](COP(=O)([O-])[O-])[C@@H](O)[C@H]1O
- L-Aspartyl-tRNA(Asp) (MNXM730163; biggM:asptrna), C14H17N6O6*, charge 0, SMILES [*]CC1OC(N2C=NC3=C2N=CN=C3N)C(OC(=O)C([NH3+])CC(=O)[O-])C1O
EC numbers: 6.1.1.12 (aspartate--tRNA ligase)

The same reaction in each source database:
- Rhea 19649: tRNA(Asp) + L-aspartate + ATP = L-aspartyl-tRNA(Asp) + AMP + diphosphate
